Reaction: NADH + 2-demethylmenaquinone-11 + H(+) = 2-demethylmenaquinol-11 + NAD(+)
Mass and charge balanced.

The same reaction in each source database:
- ModelSEED: NADH + H+ + DMK-11 = NAD + DMKH2-11

Names: quinone reductase; DT-diaphorase; NAD(P)H dehydrogenase; NAD(P)H dehydrogenase (quinone); NAD(P)H menadione reductase; NAD(P)H-quinone dehydrogenase; NAD(P)H-quinone oxidoreductase; NAD(P)H2 dehydrogenase (quinone); NAD(P)H: (quinone-acceptor)oxidoreductase; NAD(P)H: menadione oxidoreductase; NAD(P)H:(quinone-acceptor) oxidoreductase; NAD(P)H:quinone oxidoreductase; NADH-menadione reductase; NQO1; NQOR-RXN.c.metaexp.CPD-12120_CPD-9969_NAD_NADH; QR1; dehydrogenase, reduced nicotinamide adenine dinucleotide (phosphate, quinone); diaphorase; flavoprotein NAD(P)H-quinone reductase; menadione oxidoreductase; menadione reductase; naphthoquinone reductase; p-benzoquinone reductase; phylloquinone reductase; reduced NAD(P)H dehydrogenase; reduced nicotinamide-adenine dinucleotide (phosphate) dehydrogenase; viologen accepting pyridine nucleotide oxidoreductase; vitamin K reductase; vitamin-K reductase; NQOR-RXN.d.metaexp.CPD-12120_CPD-9969_NAD_NADH
EC numbers: 1.6.5.2 (NAD(P)H dehydrogenase (quinone))
Source identifiers: ModelSEED rxn36805, ModelSEED rxn36881
MetaNetX MNXR182045
